Automatic matches of the figure's words to Homo sapiens gene names (unchecked): AKT3, MAPK1, AKT1, PAK1, MAP2K1, AKT2, MAP2K2, AR, MAPK3

Caption: In a subset of PCa cells, androgen deprivation activates AKT to increase the levels of Ser445 phosphorylated B-Raf partly via PAK1 (i). For B-Raf/MEK/ERK to be fully activated, additional AKT-independent signals are required (ii). As a physiological effect, AKT mediates AR downregulation partly via Raf/MEK/ERK (iii) and partly via a Raf/MEK/ERK-independent pathway (iv).
Paper: AKT upregulates B-Raf Ser445 phosphorylation and ERK1/2 activation in prostate cancer cells in response to androgen depletion. Seung-Keun Hong, et al. Exp Cell Res. ;319(12):1732-1743. PMC3699957, F8
Pathway figure: AKT upregulates B-Raf Ser445 phosphorylation and ERK1/2 activation in prostate cancer cells in response to androgen depletion
